MIR4489 (Homo sapiens): relations recorded in Comparative Toxicogenomics Database

MIR4489 is affected by sodium arsenite [PMID 25879800].